A biosynthetic gene cluster
Organism: Streptococcus mutans S1B (NCBI taxon 857105)
Biosynthetic class: NRPS, Type I (release by reductive release (Aldol condensation after reductive release) [doi:10.1073/pnas.2504492122]); PKS, Type I
Locus: AHRC01000007, positions 5924-34056. Evidence linking the locus to the compound: Knock-out studies [doi:10.1073/pnas.2504492122]; Correlation of genomic and metabolomic data [doi:10.1073/pnas.2504492122]
Annotation: completeness unknown, quality questionable.

References: doi:10.1073/pnas.2504492122

This cluster makes mutanoclumpin MC-584, mutanoclumpin MC-586, mutanoclumpin MC-602 (MIBiG BGC0003254).

Compounds
- mutanoclumpin MC-584: C32H45N3O7, 583.3257 Da; SMILES CCCCCCCCCC([C@H]1C[C@H]2CC(C(N2)=O)C(CC[C@H](NC([C@@H](NC1=O)Cc3ccccc3)=O)C(OC)=O)=O)=O; bioactivity: Other; structure evidence: Mass spectrometry [doi:10.1073/pnas.2504492122]
- mutanoclumpin MC-586: C32H47N3O7, 585.3414 Da; SMILES CCCCCCCCCC(CC(N[C@@H](Cc1ccccc1)C(N[C@H](C(OC)=O)CCC(C(C(N2)=O)C[C@H]2C)=O)=O)=O)=O; bioactivity: Other; structure evidence: Mass spectrometry [doi:10.1073/pnas.2504492122]
- mutanoclumpin MC-602: C32H47N3O8, 601.3363 Da; SMILES CCCCCCCCCC(CC(N[C@@H](Cc1ccccc1)C(N[C@H](C(OC)=O)CCC(C(C(N2)=O)C[C@H]2CO)=O)=O)=O)=O; structure evidence: Mass spectrometry [doi:10.1073/pnas.2504492122]